RHEA:26450: succinate-semialdehyde dehydrogenase (acetylating)

Enzyme classification: EC 1.2.1.76, succinate-semialdehyde dehydrogenase (acetylating)
Equation: succinate semialdehyde + NADP(+) + CoA = succinyl-CoA + NADPH + H(+)
Left side:
- succinate semialdehyde [4-oxobutanoate]: CHEBI:57706; formula C4H5O3, charge -1; SMILES O=CCCC(=O)[O-]
- NADP(+) [NADP(3−)]: CHEBI:58349; formula C21H25N7O17P3, charge -3; SMILES NC(=O)c1ccc[n+]([C@@H]2O[C@H](COP(=O)([O-])OP(=O)([O-])OC[C@H]3O[C@@H](n4cnc5c(N)ncnc54)[C@H](OP(=O)([O-])[O-])[C@@H]3O)[C@@H](O)[C@H]2O)c1
- CoA [coenzyme A(4−)]: CHEBI:57287; formula C21H32N7O16P3S, charge -4; SMILES CC(C)(COP(=O)([O-])OP(=O)([O-])OC[C@H]1O[C@@H](n2cnc3c(N)ncnc32)[C@H](O)[C@@H]1OP(=O)([O-])[O-])[C@@H](O)C(=O)NCCC(=O)NCCS
Right side:
- succinyl-CoA [succinyl-CoA(5−)]: CHEBI:57292; formula C25H35N7O19P3S, charge -5; SMILES CC(C)(COP(=O)([O-])OP(=O)([O-])OC[C@H]1O[C@@H](n2cnc3c(N)ncnc32)[C@H](O)[C@@H]1OP(=O)([O-])[O-])[C@@H](O)C(=O)NCCC(=O)NCCSC(=O)CCC(=O)[O-]
- NADPH [NADPH(4−)]: CHEBI:57783; formula C21H26N7O17P3, charge -4; SMILES NC(=O)C1=CN([C@@H]2O[C@H](COP(=O)([O-])OP(=O)([O-])OC[C@H]3O[C@@H](n4cnc5c(N)ncnc54)[C@H](OP(=O)([O-])[O-])[C@@H]3O)[C@@H](O)[C@H]2O)C=CC1
- H(+) [hydron]: CHEBI:15378; formula H, charge 1; SMILES [H+]
Reaction SMILES (left to right): O=CCCC(=O)[O-].NC(=O)C1=CC=C[N+]([C@@H]2O[C@H](COP(=O)([O-])OP(=O)([O-])OC[C@H]3O[C@@H](N4C=NC5=C4N=CN=C5N)[C@H](OP(=O)([O-])[O-])[C@@H]3O)[C@@H](O)[C@H]2O)=C1.CC(C)(COP(=O)([O-])OP(=O)([O-])OC[C@H]1O[C@@H](N2C=NC3=C2N=CN=C3N)[C@H](O)[C@@H]1OP(=O)([O-])[O-])[C@@H](O)C(=O)NCCC(=O)NCCS>>CC(C)(COP(=O)([O-])OP(=O)([O-])OC[C@H]1O[C@@H](N2C=NC3=C2N=CN=C3N)[C@H](O)[C@@H]1OP(=O)([O-])[O-])[C@@H](O)C(=O)NCCC(=O)NCCSC(=O)CCC(=O)[O-].NC(=O)C1=CN([C@@H]2O[C@H](COP(=O)([O-])OP(=O)([O-])OC[C@H]3O[C@@H](N4C=NC5=C4N=CN=C5N)[C@H](OP(=O)([O-])[O-])[C@@H]3O)[C@@H](O)[C@H]2O)C=CC1.[H+]
Status: approved, chemically balanced.
Cross-references: MetaCyc RXN-8891; KEGG R09280

Enzymes curated in Swiss-Prot (2 proteins, 2 organisms):
- Metallosphaera sedula (strain ATCC 51363 / DSM 5348 / JCM 9185 / NBRC 15509 / TH2): Msed_1424, Succinate-semialdehyde dehydrogenase (acetylating) (A4YGN0; experimental; PMID:18079405)
- Clostridium kluyveri (strain ATCC 8527 / DSM 555 / NBRC 12016 / NCIMB 10680 / K1): sucD, Succinate-semialdehyde dehydrogenase (acetylating) (P38947)

Literature: PMID:17041055, PMID:18079405, PMID:8444151
